MNXR160611: Poly 3 hydroxyalkanoate polymerase

Reaction: C140 Medium chain length Polylydroxyalkanoate + CoA = Pre existent Polyhydroxyalkanoate granule + (3R)-hydroxytetradecanoyl-CoA
Not balanced or not checked.
Compounds:
- C140 Medium chain length Polylydroxyalkanoate (MNXM1092040; biggM:C140aPHA)
- CoA (MNXM727276; chebi:57287), C21H32N7O16P3S, charge -4, SMILES CC(C)(COP(=O)([O-])OP(=O)([O-])OC[C@H]1O[C@@H](N2C=NC3=C2N=CN=C3N)[C@H](O)[C@@H]1OP(=O)([O-])[O-])[C@@H](O)C(=O)NCCC(=O)NCCS
- Pre existent Polyhydroxyalkanoate granule (MNXM1092425; biggM:PHAg)
- (3R)-hydroxytetradecanoyl-CoA (MNXM162724; chebi:74277), C35H58N7O18P3S, charge -4, SMILES CCCCCCCCCCC[C@@H](O)CC(=O)SCCNC(=O)CCNC(=O)[C@H](O)C(C)(C)COP(=O)([O-])OP(=O)([O-])OC[C@H]1O[C@@H](N2C=NC3=C2N=CN=C3N)[C@H](O)[C@@H]1OP(=O)([O-])[O-]

The same reaction in each source database:
- BiGG PHAP2C140 (Poly 3 hydroxyalkanoate polymerase): Coenzyme A + C140 Medium chain length Polylydroxyalkanoate = (R)-3-hydroxytetradecanoyl-coa + Pre existent Polyhydroxyalkanoate granule
